# Benazepril Drug Metabolism Action Pathway (PW144660)

Organism: Homo sapiens
Category: Drug Action

## Compounds and other labels in the diagram
Benazepril